Biosynthetic pathway for type 3 pneumococcal CPS ()
Heterologous Expression of an Immunogenic Pneumococcal Type 3 Capsular Polysaccharide in Lactococcus lactis. Christophe Gilbert, et al. Infect Immun. 2000 Jun;68(6):3251-3260. PMC97573, FIG. 1
